SynGO synapse annotation of Chrm2
Organism: Mus musculus
Type: Gene Ontology causal activity model
Rationale: The paper looks at muscarinic receptor modulation of the K+ evoked release of radiolabelled Acetylcholine (Figure 1B) , pre-incubated in brain slices, by generic muscarinic receptor agonist oxotremorine . The profound inhibition mediated by this agonist in hippocampal (Figure 2) and Cortical (Figure 3) brain slices slices from wild type mice is compared with those from mChR2 knockout mice. 18/01/2018 Pim - The ACh-release experiments are on slices and do not provide a direct synaptic context. The synaptic context is provided by the localization studies in Fig.5+6 that show co-localization of CHRM2 and the vesicular ACh transporter (only striatum shown).. Experimental description: Materials and methods: The generation of homozygous M2 receptor KO (genetic background: 129J1 x CF1)........................................
Gene products: Chrm2

Annotated activities:
1. activity of Chrm2 [PMID 11880500]
   part of: presynaptic modulation of chemical synaptic transmission (occurs in cholinergic synapse (part of striatum)) [PMID 11880500]

2. activity of Chrm2 [PMID 11880500]
   part of: presynaptic modulation of chemical synaptic transmission (occurs in cholinergic synapse (part of neocortex)) [PMID 11880500]

3. activity of Chrm2 [PMID 11880500]
   part of: presynaptic modulation of chemical synaptic transmission (occurs in cholinergic synapse (part of hippocampal formation)) [PMID 11880500]